Drug: Talampicillin hydrochloride (JP19/USAN)
KEGG drug D02201
Also called: Aseocillin (TN)

Properties
* Formula: C24H23N3O6S. HCl
* Exact mass: 517.1074
* Mol weight: 517.98

Efficacy
* Antibacterial, Cell wall biosynthesis inhibitor

Targets
* penicillin binding protein

Pathways of the targets
* Peptidoglycan biosynthesis (ko00550)

Class
* Antibacterial
* DG01710  beta-Lactam antibiotic
* DG01713  Penicillin skeleton group
* DG01480  Penicillin
* DG01780  Extended spectrum penicillin

Classification
* Anatomical Therapeutic Chemical (ATC) classification > J ANTIINFECTIVES FOR SYSTEMIC USE > J01 ANTIBACTERIALS FOR SYSTEMIC USE > J01C BETA-LACTAM ANTIBACTERIALS, PENICILLINS > J01CA Penicillins with extended spectrum > J01CA15 Talampicillin
* Drug groups > Antibacterial > DG01710  beta-Lactam antibiotic > DG01713  Penicillin skeleton group > DG01480  Penicillin > DG00529  Talampicillin
* Drug groups > Antibacterial > DG01780  Extended spectrum penicillin > DG00529  Talampicillin
* Antimicrobials > Antibacterials > Cell wall biosynthesis inhibitor, beta-lactam > Extended spectrum penicillin
* Drugs listed in the Japanese Pharmacopoeia > Chemicals

Comment
* Same as: C13978
* ATC code: J01CA15
* Chemical structure group: DG00529

Cross-references
* CAS: 39878-70-1
* PubChem: 7849261
* ChEBI: 34993 9391
* LigandBox: D02201
* J-GLOBAL: J244.503D
